Reaction: diphosphate (MNXM11) + rhizathalene A (MNXM745559) = (2E,6E,10E)-geranylgeranyl diphosphate (MNXM728266)
Mass and charge balanced.

The same reaction in each source database:
- KEGG: Geranylgeranyl diphosphate <=> Rhizathalene A + Diphosphate
- MetaCyc: geranylgeranyl diphosphate => rhizathalene A + diphosphate
- Rhea: (2E,6E,10E)-geranylgeranyl diphosphate = rhizathalene A + diphosphate
- ModelSEED: Geranylgeranyl diphosphate = PPi + H+ + rhizathalene A

Names: geranygeranyl-diphosphate diphosphate-lyase (rhizathalene-A-forming); rhizathalene A synthase
EC numbers: 4.2.3.195 (rhizathalene A synthase)
Source identifiers: KEGG R11920, MetaCyc RXN-19235, Rhea 55216, ModelSEED rxn48319
MetaNetX MNXR170451
